Reaction class: C1y-C1y:C5x+*-*+O7x:C1a+C1z-C1a+C1z; C5x-C7x:C1y+*-*+O7x:C1x+O5x-C1x+O6a
KEGG reaction class RC03066 (atom-type changes at the reaction centre, the different atoms and the matched atoms)

[Substrate-product pairs]
1-Deoxy-11-oxopentalenate / Neopentalenolactone D

[Reactions]
1-Deoxy-11-oxopentalenate + NADPH + H+ + Oxygen <=> Neopentalenolactone D + NADP+ + H2O (R10155)

[Pathways]
Biosynthesis of various antibiotics (rn00998)
Biosynthesis of secondary metabolites (rn01110)

[Orthologs]
pentalenolactone D synthase [EC:1.14.13.170 1.14.13.171] (K18091)
